Peptidoglycan biosynthesis in Ligilactobacillus salivarius DSM 20555 = ATCC 11741
Subsystem of Koduru2022 - Lactobacillus salivarius ATCC 11741 (BioModels MODEL2210190008), a genome-scale metabolic model of Ligilactobacillus salivarius DSM 20555 = ATCC 11741. It holds 17 reactions and 15 genes.

- ATP + L-Lysine + UDP-N-acetylmuramoyl-L-alanyl-D-glutamate -> ADP + H+ + Phosphate + UDP-N-acetylmuramoyl-L-alanyl-D-glutamyl-L-lysine in the cytoplasm. UDP-N-acetylmuramoyl-L-alanyl-D-glutamate-lysine synthetase (alpha-glutamate) (EC 6.3.2.7), encoded by COBRAProtein469.
- D-Alanyl-D-alanine + ATP + UDP-N-acetylmuramoyl-L-alanyl-D-glutamyl-L-lysine -> ADP + H+ + Phosphate + UDP-N-acetylmuramoyl-L-alanyl-D-glutamyl-L-lysyl-D-alanyl-D-alanine in the cytoplasm. UDP N acetylmuramoyl L alanyl D glutamyl L lysyl D alanyl D alanine synthetase alpha glutamate (EC 6.3.2.10), encoded by COBRAProtein482.
- UDP-N-acetylmuramoyl-L-alanyl-D-glutamyl-L-lysyl-D-alanyl-D-alanine + Undecaprenyl phosphate -> Undecaprenyl-diphospho-N-acetylmuramoyl-L-alanyl-D-glutamyl-L-lysyl-D-alanyl-D-alanine + UMP in the cytoplasm. phospho N acetylmuramoyl pentapeptide transferase alpha glutamate (EC 2.7.8.13), no gene assigned.
- Undecaprenyl-diphospho-N-acetylmuramoyl-L-alanyl-D-glutamyl-L-lysyl-D-alanyl-D-alanine + UDP-N-acetyl-D-glucosamine -> H+ + Undecaprenyl-diphospho-N-acetylmuramoyl-(N-acetylglucosamine)-L-alanyl-D-glutamyl-L-lysyl-D-alanyl-D-alanine + UDP in the cytoplasm. UDP N acetylglucosamine N acetylmuramyl pentapeptide pyrophosphoryl undecaprenol N acetylglucosamine transferase (EC 2.4.1.227), encoded by COBRAProtein473.
- Phosphoenolpyruvate + UDP-N-acetyl-D-glucosamine -> Phosphate + UDP-N-acetyl-3-O-(1-carboxyvinyl)-D-glucosamine in the cytoplasm. UDP-N-acetylglucosamine 1-carboxyvinyltransferase (EC 2.5.1.7), encoded by COBRAProtein472 or COBRAProtein404.
- Undecaprenyl-diphospho-N-acetylmuramoyl-L-alanyl-gamma-D-glutamyl-L-lysyl-D-alanyl-D-alanine + UDP-N-acetyl-D-glucosamine -> H+ + Undecaprenyl-diphospho-N-acetylmuramoyl-(N-acetylglucosamine)-L-alanyl-gamma-D-glutamyl-L-lysyl-D-alanyl-D-alanine + UDP in the cytoplasm. undecaprenyldiphospho-muramoylpentapeptide beta-N-acetylglucosaminyltransferase (EC 2.4.1.227), encoded by COBRAProtein473.
- Undecaprenyl-diphospho-N-acetylmuramoyl-(N-acetylglucosamine)-L-alanyl-gamma-D-glutamyl-L-lysyl-D-alanyl-D-alanine -> Undecaprenyl diphosphate + peptido1-LSA in the cytoplasm. peptidoglycan glycosyltransferase (EC 2.4.1.129), encoded by COBRAProtein359 or COBRAProtein358.
- H2O + Undecaprenyl diphosphate -> H+ + Phosphate + Undecaprenyl phosphate in the cytoplasm. undecaprenyl-diphosphatase (EC 3.6.1.27), no gene assigned.
- UDP-N-acetyl-D-glucosamine + Undecaprenyl phosphate -> UMP + Undecaprenyl diphospho N-acetyl-glucosamine in the cytoplasm. UDP-N-acetylglucosamine:undecaprenylphosphate N-acetylglucosamine -1-phosphate transferase (EC 2.7.8.33), encoded by COBRAProtein17.
- UDP-N-acetyl-D-mannosamine + Undecaprenyl diphospho N-acetyl-glucosamine -> H+ + UDP + Undecaprenyl-diphospho-N-acetylglucosamine-N-acetylmannosamine in the cytoplasm. N-acetylglucosaminyldiphospho-undecaprenol-N-acetyl-beta-D-mannosaminyltransferase (EC 2.4.1.187), encoded by COBRAProtein483.
- Undecaprenyl phosphate + UDP-N-acetylmuramoyl-L-alanyl-D-glutamyl-meso-2,6-diaminopimeloyl-D-alanyl-D-lactate -> Undecaprenyl-diphospho-N-acetylmuramoyl-L-alanyl-D-glutamyl-meso-2,6-diaminopimeloyl-D-alanyl-D-lactate + UMP in the cytoplasm. phospho-N-acetylmuramoyl-pentapeptide-transferase (meso-2 (EC 2.7.8.13), encoded by COBRAProtein349.
- UDP-N-acetyl-D-glucosamine + Undecaprenyl-diphospho-N-acetylmuramoyl-L-alanyl-D-glutamyl-meso-2,6-diaminopimeloyl-D-alanyl-D-lactate -> H+ + Undecaprenyl-diphospho-N-acetylmuramoyl-(N-acetylglucosamine)-L-alanyl-D-glutamyl-meso-2,6-diaminopimeloyl-D-alanyl-D-lactate + UDP in the cytoplasm. UDP-N-acetylglucosamine-N-acetylmuramyl-(pentapeptide)pyrophosphoryl-undecaprenol N-acetylglucosamine transferase (EC 2.4.1.227), encoded by COBRAProtein473.
- Undecaprenyl-diphospho-N-acetylmuramoyl-(N-acetylglucosamine)-L-alanyl-D-glutamyl-meso-2,6-diaminopimeloyl-D-alanyl-D-lactate -> peptidoglycan with D-lac as C-terminal residue to form pentadepsipeptide + Undecaprenyl diphosphate in the cytoplasm. peptidoglycan glycosyltransferase (EC 2.4.1.129), encoded by (COBRAProtein359 and COBRAProtein358 and COBRAProtein360) or (COBRAProtein359 and COBRAProtein358 and COBRAProtein361).
- D-Alanyl-D-alanine + ATP + UDP-N-acetylmuramoyl-L-alanyl-gamma-D-glutamyl-L-lysine -> ADP + H+ + Phosphate + UDP-N-acetylmuramoyl-L-alanyl-gamma-D-glutamyl-L-lysyl-D-alanyl-D-alanine in the cytoplasm. UDP-N-acetylmuramoyl-L-alanyl-D-glutamyl-L-lysine:alanyl-D-alanine ligase (ADP-forming) (EC 6.3.2.10), encoded by COBRAProtein482.
- D-Alanyl-D-alanine + H2O -> 2 D-Alanine in the cytoplasm. D-alanine-D-alanine dipeptidase (EC 3.4.17.14), encoded by COBRAProtein536 or COBRAProtein537.
- H2O + UDP-N-acetylmuramoyl-L-alanyl-D-glutamyl-meso-2,6-diaminopimeloyl-D-alanyl-D-alanine <-> D-Alanine + UDP-N-acetylmuramoyl-L-alanyl-D-gamma-glutamyl-meso-2,6-diaminopimelate-D-alanine in the cytoplasm. D-alanyl-D-alanine carboxypeptidase (EC 3.4.17.8), encoded by COBRAProtein575.
- H2O + peptido1_LSA -> D-Alanine + peptido_LSA in the cytoplasm. serine-type D-Ala-D-Ala carboxypeptidase (EC 3.4.16.4), encoded by COBRAProtein575.

Genes: COBRAProtein17, COBRAProtein349, COBRAProtein359, COBRAProtein358, COBRAProtein360, COBRAProtein361, COBRAProtein469, COBRAProtein472, COBRAProtein404, COBRAProtein473, COBRAProtein482, COBRAProtein483, COBRAProtein536, COBRAProtein537, COBRAProtein575